MNXR193387: reaction in the MetaNetX namespace

Reaction: a (2E)-2-methyl-2-enoyl-CoA (MNXM1133827) + a reduced electron-transfer flavoprotein (MNXM2229) = an oxidized electron-transfer flavoprotein (MNXM53428) + a 2-methyl branched 2,3,4-saturated fatty acyl-CoA (MNXM726989)
Not balanced or not checked.
EC numbers: 1.3.8

The same reaction in each source database:
- MetaCyc RXN-21754: a 2-methyl branched 2,3,4-saturated fatty acyl-CoA + an oxidized electron-transfer flavoprotein + H+ => a (2E)-2-methyl-2-enoyl-CoA + a reduced electron-transfer flavoprotein
